MNXR136968: transport of chlorogenate [extraorganism-periplasm](passive)

Reaction: chlorogenate (MNXM727308) [side 1] = chlorogenate (MNXM727308) [side 2]
Mass and charge balanced. Transport between compartments.
Compounds:
- chlorogenate (MNXM727308; chebi:57644), C16H17O9, charge -1, SMILES O=C(/C=C/C1=CC(O)=C(O)C=C1)O[C@@H]1C[C@](O)(C(=O)[O-])C[C@@H](O)[C@H]1O

The same reaction in each source database:
- ModelSEED rxn12398 (transport of chlorogenate [extraorganism-periplasm](passive); TRANS-RXN-CHLOROGENATE; transport of chlorogenate (passive)): Chlorogenate [inside] = Chlorogenate [outside]
- ModelSEED rxn33319 (TR_met397_c_p; transport of chlorogenate (passive)): Chlorogenate [inside] = Chlorogenate [outside]
